Pathway: L-valine biosynthesis
Organism: Dehalococcoides mccartyi (strain CBDB1)

Class: Amino-acid biosynthesis

Sub-pathway: L-valine from pyruvate
Step 2 of 4: Ketol-acid reductoisomerase (NADP(+)), gene ilvC (cbdbA811), UniProt Q3ZXI2, EC 1.1.1.86
  (2R)-2,3-dihydroxy-3-methylbutanoate + NADP(+) = (2S)-2-acetolactate + NADPH + H(+) [RHEA:22068]
  (2R,3R)-2,3-dihydroxy-3-methylpentanoate + NADP(+) = (S)-2-ethyl-2-hydroxy-3-oxobutanoate + NADPH + H(+) [RHEA:13493]
  Cofactors: Mg(2+)
  Function: Involved in the biosynthesis of branched-chain amino acids (BCAA). Catalyzes an alkyl-migration followed by a ketol-acid reduction of (S)-2-acetolactate (S2AL) to yield (R)-2,3-dihydroxy-isovalerate. In the isomerase reaction, S2AL is rearranged via a Mg-dependent methyl migration to produce 3-hydroxy-3-methyl-2-ketobutyrate (HMKB). In the reductase reaction, this 2-ketoacid undergoes a metal-dependent reduction by NADPH to yield (R)-2,3-dihydroxy-isovalerate.
  Evidence for the pathway: by sequence model
Step 3 of 4: Dihydroxy-acid dehydratase, gene ilvD (cbdbA815), UniProt Q3ZXH9, EC 4.2.1.9
  (2R)-2,3-dihydroxy-3-methylbutanoate => 3-methyl-2-oxobutanoate + H2O [RHEA:24809]
  (2R,3R)-2,3-dihydroxy-3-methylpentanoate => (S)-3-methyl-2-oxopentanoate + H2O [RHEA:27694]
  Cofactors: [2Fe-2S] cluster, Mg(2+)
  Evidence for the pathway: by sequence model
